Enzyme: diacetyl reductase [(R)-acetoin forming]
EC 1.1.1.303
Class: Oxidoreductases > Acting on the CH-OH group of donors > With NAD+ or NADP+ as acceptor
Systematic name: (R)-acetoin:NAD+ oxidoreductase
Also called: (R)-acetoin dehydrogenase

Reaction:
- (R)-acetoin + NAD+ = diacetyl + NADH + H+

Reactions in KEGG:
- (R)-Acetoin + NAD+ <=> Diacetyl + NADH + H+ (R02855)

Substrates:
- (R)-acetoin; NAD+

Products:
- diacetyl; NADH; H+

Pathways:
- Butanoate metabolism (map00650)

Comment:
- The reaction is catalysed in the reverse direction. This activity is usually associated with butanediol dehydrogenase activity (EC 1.1.1.4 or EC 1.1.1.76). While the butanediol dehydrogenase activity is reversible, diacetyl reductase activity is irreversible. This enzyme has been reported in the yeast Saccharomyces cerevisiae [1,2]. Different from EC 1.1.1.304, diacetyl reductase [(S)-acetoin forming].

Orthologs:
- (R,R)-butanediol dehydrogenase / meso-butanediol dehydrogenase / diacetyl reductase (BDH, butB, K00004): budding yeast BDH1, BDH2

History:
- EC 1.1.1.303 created 2010 (EC 1.1.1.5 created 1961, modified 1976, part incorporated 2010)

References:
- Heidlas J and Tressl R. Purification and characterization of a (R)-2,3-butanediol dehydrogenase from Saccharomyces cerevisiae. Arch Microbiol 154:267-73 (1990) PMID:2222122
- Gonzalez E et al. Characterization of a (2R,3R)-2,3-butanediol dehydrogenase as the Saccharomyces cerevisiae YAL060W gene product. Disruption and induction of the gene. J Biol Chem 275:35876-85 (2000) PMID:10938079
